CD300 antigen
KEGG ortholog K06719
Symbol: CD300

Genes in model organisms
* Homo sapiens (human): CD300H, CD300C, CD300A, CD300E
* Rattus norvegicus (rat): Cd300a
